Pathway figure: Activation of the complement system
Paper: Travelling between Two Worlds: Complement as a Gatekeeper for an Expanded Host Range of Lyme Disease Spirochetes. Peter Kraiczy. Vet Sci. 2016 Jun;3(2):12. PMC5644625, Figure 1
Automatic matches of the figure's words to Homo sapiens gene names (unchecked): C1S, C3, C2, C4B, C5, C9, C6, C7, VTN, C4A

Caption: Activation of the complement system. Complement is activated in a sequential manner by three pathways: the classical, lectin, and alternative pathway. The classical pathway is initiated by binding of the C1 complex consisting of one molecule of C1q, two molecules of C1r, and two molecules of C1s to immunoglobulins (IgM, IgG) bound to their corresponding antigens. Activated C1s cleaves C4 which, upon covalent binding to the target surface, cleaves C2 leading to the formation of the C3 convertase C4b2b of the classical pathway. Activation of the lectin pathway is triggered by binding of mannan-binding lectin (MBL), ficolins (H-ficolin, L-ficolin, M-ficolin) or collectin K-1 associated with MBL-associated serine proteases MASPs to a variety of carbohydrates of microbial origin. MASP-1 and MASP-2 (MASP) are able to cleave C4 and then C2 to form the same C3 convertase. The alternative pathway is initiated by covalent binding of C3b molecules to foreign particles (opsonization). Surface-bound C3b molecules recruit Factor B (FB) leading to the formation of a C3bB complex. Following cleavage of FB by Factor D (FD), the C3 convertase (C3bBb) of the alternative pathway is generated. This enzyme cleaves C3 molecules into the small C3a fragment (anaphylatoxin) and C3b which covalently binds in close vicinity of the newly formed C3 convertases, thereby resulting in a strong amplification loop that generates an increasing number of highly reactive C3b molecules. Binding of C3b to C4b and C3b within the C3 convertase of the classical and alternative pathway leads to the formation of the C5 convertase (C4b2b3b and C3bBb3b). Binding of the additional C3b molecule changes the substrate specificity of these enzymes towards C5 which subsequently is cleaved into C5b and the most potent anaphylatoxin, C5a. Generation of C5b initiates the activation of the terminal pathway by sequential binding of C6, C7, C8, and C9 to C5b. Upon binding of multiple C9 molecules (C9 polymerization) the pore-forming terminal complement complex (TCC) integrates into the membrane and leads to lysis of susceptible cells. The soluble regulators that control activation at the level of complement initiation (C1-INH) act as cofactors for FI-mediated inactivation of C3b (Factor H) or C4b (C4BP), and prevent formation of the TCC and integration of the complex into the membrane (vitronectin).
